Lewis blood group biosynthesis

Organism: Homo sapiens
Source: Reactome R-HSA-9037629; GO: oligosaccharide biosynthetic process (GO:0009312)

The Lewis antigen system is a human blood group system based upon genes on chromosome 19 p13.3 (the FUT3 gene aka the Le gene) and 19q13.3, (FUT2 gene aka the Se gene). Both genes are expressed in glandular epithelia and have dominant alleles (Le and Se, respectively) coding for enzymes with fucosyltransferase activity and recessive alleles (le and se, respectively) that are non-functional. There are two main Lewis antigens, Lewis A and Lewis B which can result in three common phenotypes: Le(A+B-), Le(A-B+) and Le(A-B-). Lewis antigens are components of exocrine epithelial secretions, and can be adsorbed onto the surfaces of red blood cells (RBCs), therefore are not produced directly by RBCs themselves (Ewald & Sumner 2016).
The same two oligosaccharides (Type 1 and Type 2) used to determine ABO blood types are also utilised by the Lewis system. Fucosyltransferase 3 (FUT3, Le) adds fucose to Type 1 chains to form the Lewis A antigen (LeA). IF the individual is a non-secretor (lacks the Se gene, homozygous sese), LeA is adsorbed onto the red cell, and that individual is LeA type. Approximately 80% of the population has the Se gene. Functional fucosyltransferase 2 (FUT2, Se) adds a fucose to LeA to form LeB. Both LeA and LeB present in the plasma of secretors but LeA preferentially adsorbs onto the RBC and therefore, the individual types as LeB. Other FUTs, especially FUT4, can add a fucose to Type 2 chains to form the Lewis X antigen (LeX). Further fucosylation of LeX by FUT2 produces the Lewis Y antigen (LeY). LeX and LeY are structural isomers of LeA and LeB. The formation of LeY is controlled by Se/se as in the case for LeB. LeA and LeX antigens can also undergo sialation to produce sialated forms of these antigens.
Aberrant glycosylation of tumour cells is recognised as a feature of cancer pathogenesis. Overexpression of fucosylated and sialated Lewis antigens frequently occurs on the surfaces of cancer cells and is mainly attributed to upregulated expression of the relevant fucosyltransferases (FUTs). The sialyl-Lewis A antigen (sLeA), also known as the CA19-9 antigen, is the most common tumour marker used primarily in the management of pancreatic and gastrointestinal cancers worldwide (Magnani 2004, Blanas et al. 2018).
Selectins (L-, E- and P-selectin) are type I membrane proteins composed of long N-terminus C-type lectin domains protruding into the extracellular space and with a short cytoplasmic tail. They bind carbohydrate structures through a Ca2+-dependent domain, the minimal sugar structure recognised fulfilled by sLeA and sLeX. Selectins are found on endothelial cells, platelets and leukocytes and are involved in trafficking of cells of the innate immune system, T lymphocytes and platelets, thereby playing important roles in chronic and acute inflammation and haemostasis. Selectins also play a role in cancer progression. Metastasis is facilitated by cell-cell interactions between cancer cells and endothelial cells in distant tissues. In addition, cancer cell interactions with platelets and leukocytes contribute to cancer cell adhesion, extravasation, and the establishment of metastatic lesions. Targeting selectins and their ligands as well as the enzymes involved in their generation, in particular sialyl transferases, could be a useful strategy in cancer treatment (Ley 2003, Laubli & Borsig 2010, Cheung et al. 2011, Natoli et al. 2016, Trinchera et al. 2017).
References, PMID: 29527514, 28241499, 12829015, 21301059, 15158662, 20452433, 27148485, 27599872

Part of: Blood group systems biosynthesis

Steps, following the curated links (steps without a link are placed after those that make their inputs):

1. B3GALTs transfer Gal to GlcNAc-β1,3-Gal-R to form Type 1 chain
Inputs: UDP-Gal + GlcNAc-β1,3-Gal-R
Outputs: Type 1 chain + UDP
Takes place in: Golgi lumen
Enzyme or catalyst: B3GALTs [Golgi membrane], N-acetyl-beta-D-glucosaminide beta-(1,3)-galactosyltransferase activity (EC 2.4.1.86)
The family of beta-1,3-galactosyltransferases (B3GALTs) transfer galactose (Gal) from UDP-alpha-D-galactose (UDP-Gal) to the β1,3 position of substrates with a terminal beta-N-acetylglucosamine (β-GlcNAc) residue. B3GALTs are involved in the biosynthesis of the carbohydrate moieties of glycolipids and glycoproteins. Here, five members of this family (B3GALT1-5) can mediate the transfer of Gal to GlcNAc-β1,3-Gal-R, the precursor to blood group Type 1 oligosaccharide chains found in bodily secretions (Amado et al. 1998, Isshiki et al. 1999; review Hennet 2002).
Where:
  UDP-Gal = UDP-alpha-D-galactose(2-)
  GlcNAc-β1,3-Gal-R = GlcNAc-beta1,3-Gal-R
  Type 1 chain = beta-D-Gal-(1->3)-beta-D-GlcNAc-(1->3)-alpha-D-Gal-yl group
  B3GALTs = any of B3GALT1, B3GALT2, B3GALT4, B3GALT5
References, PMID: 10212226, 9582303, 12222957
Next: step 6, step 2

2. ST3GAL3 transfers Neu5Ac to Type 1 chain to form Type 1 MSGG
Inputs: Type 1 chain + CMP-Neu5Ac
Outputs: Type 1 MSGG + CMP
Takes place in: Golgi lumen
Enzyme or catalyst: ST3GAL3 [Golgi membrane], beta-galactoside (CMP) alpha-2,3-sialyltransferase activity (EC 2.4.3.4)
CMP-N-acetylneuraminate-beta-1,4-galactoside alpha-2,3-sialyltransferase (ST3GAL3), located on the Golgi membrane, mediates the transfer of sialic acid (Neu5Ac, N-acetylneuraminic acid) in an α2,3 linkage to the terminal galactose of Gal-beta-1,3-GlcNAc- and Gal-beta-1,4-GalNAc- sequences found on glycoproteins and glycolipids (Kitagawa & Paulson 1993). The product, Type 1 monosialylgalactosylgloboside (Type 1 MSGG) is the precursor to sialyl Lewis a (sLeA) (also known as the CA19-9 antigen), a tumour marker that is used primarily in the management of pancreatic cancer. Increased sialylation has been observed to be associated with malignant transformation and metastasis.
Where:
  CMP-Neu5Ac = CMP-N-acetyl-beta-neuraminate(2-)
  Type 1 MSGG = Type 1 monosialylgalactosylgloboside
  CMP = cytidine 5'-monophosphate(2-)
References, PMID: 8333853
Next: step 3, step 5

3. ST6GALNAC6 transfers Neu5Ac to Type 1 MSGG to form Type 1 DSGG
Inputs: Type 1 MSGG + CMP-Neu5Ac
Outputs: Type 1 DSGG + CMP
Takes place in: Golgi lumen
Enzyme or catalyst: ST6GALNAC6 [Golgi membrane], alpha-N-acetylgalactosaminide alpha-2,6-sialyltransferase activity (EC 2.4.3.3)
Alpha-N-acetylgalactosaminide alpha-2,6-sialyltransferase 6 (ST6GALNAC6), located on the Golgi membrane, mediates the transfer of sialic acid (Neu5Ac) to Type 1 monosialylgalactosylgloboside (Type 1 MSGG) to form Type 1 disialylgalactosylgloboside (Type 1 DSGG), the precursor for disialyl-Lewis A antigen (Senda et al. 2007). ST6GALNAC6 and DSGG are found in proximal tubule epithelial cells in normal kidney tissues and are both downregulated in renal cancer cell lines and cancer tissues (Senda et al. 2007).
Where:
  Type 1 DSGG = Type 1 disialyl-paragloboside
References, PMID: 17123352
Next: step 4

4. FUT3 transfers Fuc to Type 1 DSGG to form dsLeA
Inputs: Type 1 DSGG + GDP-Fuc
Outputs: GDP + dsLeA
Takes place in: Golgi lumen
Enzyme or catalyst: FUT3 [Golgi membrane], alpha-(1->3)-fucosyltransferase activity (EC 2.4.1)
The FUT3 gene (originally named the Le gene) expresses galactoside 3(4)-L-fucosyltransferase present on the Golgi membrane. FUT3 catalyses the α1,4 and α1,3 addition of fucose to Type 1 and Type 2 oligosaccharide chains respectively, thereby playing a role in Lewis blood group determination (Kukowska-Latallo et al. 1990). Here, the addition of fucose to the subterminal N-acetylglucosaminyl (GlcNAc) residue of Type 1 disialylgalactosylgloboside (Type 1 DSGG) in an α1,4 linkage forms the disialyl-Lewis A antigen (dsLeA).
Where:
  GDP-Fuc = GDP-beta-L-fucose(2-)
  dsLeA = disialyl-Lewis A antigen
References, PMID: 1977660

5. FUT3 transfers Fuc to Type 1 MSGG to form sLeA
Inputs: Type 1 MSGG + GDP-Fuc
Outputs: GDP + sLeA
Takes place in: Golgi lumen
Enzyme or catalyst: FUT3 [Golgi membrane], alpha-(1->3)-fucosyltransferase activity (EC 2.4.1)
The FUT3 gene (originally named the Le gene) expresses galactoside 3(4)-L-fucosyltransferase present on the Golgi membrane. FUT3 catalyses the α1,4 and α1,3 addition of fucose to Type 1 and Type 2 oligosaccharide chains respectively, thereby playing a role in Lewis blood group determination (Kukowska-Latallo et al. 1990). Here, the addition of fucose to the subterminal N-acetylglucosaminyl (GlcNAc) residue of Type 1 monosialylgalactosylgloboside (Type 1 MSGG) in an α1,4 linkage forms the sialyl Lewis A antigen (sLeA), also known as the CA19-9 antigen, the most common tumour marker used primarily in the management of pancreatic and gastrointestinal cancers worldwide (Magnani 2004). If CA19-9 is initially elevated in pancreatic cancer, it may be requested several times during cancer treatment to monitor response and, on a regular basis following treatment, to help detect recurrence of the cancer.
Where:
  sLeA = alpha-Neu5Ac-(2->3)-beta-D-Gal-(1->3)-[alpha-L-Fuc-(1->4)]-D-GlcNAc
References, PMID: 15158662, 1977660

6. FUT3 transfers Fuc to Type 1 chains to form LeA
Inputs: Type 1 chain + GDP-Fuc
Outputs: GDP + LeA
Takes place in: Golgi lumen
Enzyme or catalyst: FUT3 [Golgi membrane], 3-galactosyl-N-acetylglucosaminide 4-alpha-L-fucosyltransferase activity (EC 2.4.1.65)
The FUT3 gene (originally named the Le gene) expresses galactoside 3(4)-L-fucosyltransferase present on the Golgi membrane. FUT3 catalyses the α1,4 and α1,3 addition of fucose to Type 1 and Type 2 oligosaccharide chains respectively, thereby playing a role in Lewis blood group determination (Kukowska-Latallo et al. 1990). Here, the addition of fucose to the subterminal N-acetylglucosaminyl (GlcNAc) residue of Type 1 chains in an α1,4 linkage forms the Lewis A antigen (LeA). In Lewis negative (Le(a- b-)) individuals, FUT3 is inactivated by either of two mutations resulting in a single amino acid substitution in the catalytic region (Nishihara et al. 1993). LeA is found on red blood cells (~20%) and in saliva and other secretions (>90%) of Europeans. LeA is a water-soluble antigen and red blood cells acquire Lewis specificity by adsorbing it onto their surfaces from blood plasma.
Where:
  LeA = alpha-L-Fucp-(1->4)-[beta-D-Galp-(1->3)]-beta-D-GlcpNAc-(1->3)-beta-D-Galp-(1->4)-D-Glcp
References, PMID: 8240337, 1977660

7. FUT2 transfers Fuc to LeA to form LeB
Inputs: LeA + GDP-Fuc
Outputs: GDP + LeB
Takes place in: Golgi lumen
Enzyme or catalyst: FUT2 [Golgi membrane], galactoside 2-alpha-L-fucosyltransferase activity (EC 2.4.1.69)
The FUT2 gene (originally named the Se gene) expresses galactoside 2-alpha-L-fucosyltransferase 2 present on the Golgi membrane. FUT2 catalyses the α1,2 addition of fucose (Fuc) to Type 1 and Type 2 oligosaccharide chains, thereby playing a role in Lewis blood group determination (Kukowska-Latallo et al. 1990). Here, the addition of fucose to the terminal galactose (Gal) of the Lewis A antigen (LeA) in an α1,2 linkage forms the Lewis B antigen (LeB) (Kelly et al. 1995, Koda et al. 1997). LeB is found only in secretors in around 80% of Europeans. LeB is only formed when an individual inherits both FUT3 (Le) and FUT2 (Se) genes and around 80% of individuals inherit FUT2.
Where:
  LeB = alpha-L-Fucp-(1->2)-beta-D-Galp-(1->3)-[alpha-L-Fucp-(1->4)]-D-GlcNAc
References, PMID: 7876235, 9219535
Follows, from another pathway: FUT2 transfers Fuc to Type 1 chains to form H antigen-sec (in ABO blood group biosynthesis)

8. FUT4,5,9 transfer Fuc to Type 2 chains to form LeX
Inputs: Type 2 chain + GDP-Fuc
Outputs: GDP + LeX
Takes place in: Golgi lumen
Enzyme or catalyst: FUT4,5,9 [Golgi membrane], alpha-(1->3)-fucosyltransferase activity (EC 2.4.1)
Analogous to FUT3 adding fucose to Type 1 chains to form LeA, alpha-(1,3)-fucosyltransferases 4, 5 and 9 (FUT4,5,9), resident on the Golgi membrane, mediate the transfer of fucose (Fuc) to Type 2 oligosaccharide chains in an α1,3 linkage to form the Lewis X antigen (LeX) (Goelz et al. 1990, Lowe et al. 1991, Weston et al. 1992, Toivonen et al. 2002).
Where:
  Type 2 chain = alpha-D-Gal-(1->3)-alpha-D-GlcNAc-(1->4)-D-Gal-yl group
  LeX = Lewis X antigen
  FUT4,5,9 = any of FUT4, FUT5, FUT9
References, PMID: 1716630, 1702034, 1740457, 12107078

9. FUT2 transfers Fuc to LeX to form LeY
Inputs: LeX + GDP-Fuc
Outputs: LeY + GDP
Takes place in: Golgi lumen
Enzyme or catalyst: FUT2 [Golgi membrane], galactoside 2-alpha-L-fucosyltransferase activity (EC 2.4.1.69)
The FUT2 gene (originally named the Se gene) expresses galactoside 2-alpha-L-fucosyltransferase 2 present on the Golgi membrane. FUT2 catalyses the α1,2 addition of fucose (Fuc) to Type 1 and Type 2 oligosaccharide chains, thereby playing a role in Lewis blood group determination (Kukowska-Latallo et al. 1990). Here, the addition of fucose to the terminal galactose (Gal) of the Lewis X antigen (LeX) in an α1,2 linkage forms the Lewis Y antigen (LeY) (Kelly et al. 1995, Koda et al. 1997).
Where:
  LeY = Lewis Y antigen
References, PMID: 7876235, 9219535
Follows, from another pathway: FUT1 transfers Fuc to Type 2 chains to form H antigen-RBC (in ABO blood group biosynthesis)

10. ST3GAL3,4,6 transfer Neu5Ac to Type 2 chain to form Type 2 MSGG
Inputs: Type 2 chain + CMP-Neu5Ac
Outputs: Type 2 MSGG + CMP
Takes place in: Golgi lumen
Enzyme or catalyst: ST3GAL3,4,6 [Golgi membrane], beta-galactoside (CMP) alpha-2,3-sialyltransferase activity (EC 2.4.3.4)
The alpha-2,3-sialyltransferases ST3GAL3,4 and 6 (Kitagawa & Paulson 1993, Okajima et al. 1999, Kitagawa & Paulson 1994) located on the Golgi membrane, mediate the transfer of sialic acid (Neu5Ac, N-acetylneuraminic acid) in an α2,3 linkage to the terminal galactose of Gal-beta-1,4-GlcNAc- sequences found on glycoproteins and glycolipids to form Type 2 monosialylgalactosylgloboside (Type 2 MSGG).
Increased sialylation has been associated with malignant transformation and metastasis. ST3GAL6 is highly expressed in patients with multiple myeloma (MM). Knockdown of ST3GAL6 has been shown to prolong survival in mice (Glavey et al. 2014).
Where:
  Type 2 MSGG = Type 2 monosialylgalactosylgloboside
  ST3GAL3,4,6 = any of ST3GAL3, ST3GAL4, ST3GAL6
References, PMID: 10206952, 8333853, 25061176, 8288606
Next: step 12, step 11

11. FUT3,5,6,7 transfers Fuc to Type 2 MSGG to form sLeX
Inputs: GDP-Fuc + Type 2 MSGG
Outputs: GDP + sLeX
Takes place in: Golgi lumen
Enzyme or catalyst: FUT3,5,6,7 [Golgi membrane], alpha-(1->3)-fucosyltransferase activity (EC 2.4.1)
Alpha-(1,3)-fucosyltransferases 3, 5, 6 and 7 (FUT3,5,6,7 respectively) mediate the transfer of fucose (Fuc) to glycan structures such as Type 2 monosialylgalactosylgloboside (Type 2 MSGG) to form the sialyl-Lewis X antigen (sLeX) (Kukowska-Latallo et al. 1990, Weston et al. 1992, Koszdin & Bowen 1992, Natsuka et al. 1994). The adhesion of sialyl-Lewis antigens to E-selectin on endothelial cell surfaces is a key step in the development of metastasis. Down-regulation of these FUTs may be a useful therapeutic approach in some cancers (Padro et al. 2011, Trinchera et al. 2011).
Where:
  sLeX = alpha-Neup5Ac-(2->3)-beta-D-Galp-(1->4)-[alpha-L-Fucp-(1->3)]-D-GlcpNAc
  FUT3,5,6,7 = any of FUT3, FUT5, FUT6, FUT7
References, PMID: 8207002, 20965272, 21978830, 1740457, 1520296, 1977660

12. B4GALNT2 transfers GalNAc to Type 2 MSGG to form Sda
Inputs: Type 2 MSGG + UDP-GalNAc
Outputs: Sda + UDP
Takes place in: Golgi lumen
Enzyme or catalyst: B4GALNT2 [Golgi membrane], acetylgalactosaminyltransferase activity (EC 2.4.1)
Beta-1,4 N-acetylgalactosaminyltransferase 2 (B4GALNT2), resident on the Golgi membrane, mediates the formation of the Sda antigen through the addition of an N-acetylgalactosamine (GalNAc) residue via a β1,4-linkage to the sub-terminal galactose residue substituted with an α2,3-linked sialic acid residue (Montiel et al. 2003, Lo Presti et al. 2003). The Sda antigen is a carbohydrate determinant expressed on erythrocytes and secretions of the vast majority of Caucasians and ethnic groups and its expression has an impact on the physiology and the pathology of several biological systems (Dall'Olio et al. 2014). In normal colon, B4GALNT2 levels are high and control the biosynthesis of Sda while at the same time inhibiting the formation of sialyl-Lewis X antigen (sLeX), involved in metastasis (Groux-Degroote et al. 2014).
Where:
  UDP-GalNAc = UDP-N-acetyl-D-galactosamine(2-)
  Sda = beta-D-GalpNAc-(1->4)-[alpha-Neup5Ac-(2->3)]-beta-D-Galp-(1->4)-beta-D-GlcpNAc-(1->3)-D-Galp
References, PMID: 14688233, 12678917, 24953560, 24112972

13. Lewis antigens translocate from Golgi lumen to extracellular region
Inputs: Lewis antigens [Golgi lumen]
Outputs: Lewis antigens [extracellular region]
Lewis antigens are components of exocrine epithelial secretions (Green 1989).
Where:
  Lewis antigens = any of LeA, LeB, LeX, LeY, Sda, dsLeA, sLeA, sLeX
References, PMID: 2698728

Genes (16): B3GALT1, B3GALT2, B3GALT4, B3GALT5, B4GALNT2, FUT2, FUT3, FUT4, FUT5, FUT6, FUT7, FUT9, ST3GAL3, ST3GAL4, ST3GAL6, ST6GALNAC6